Ebribafusp alfa (USAN/INN)
KEGG drug D13074

[Properties]
- Type: Peptide
- Sequence: (Heavy chain) QVQLVQSGAE VKKPGASVKV SCKASGYTFT NYYINWVRQA PGQGLEWMGV INPYSGGTSY NQKFKGRVTM TVDTSTSTAY MELSSLRSED TAVYFCSSPY WGQGTLVTVS SASTKGPSVF PLAPCSRSTS ESTAALGCLV KDYFPEPVTV SWNSGALTSG VHTFPAVLQS SGLYSLSSVV TVPSSSLGTK TYTCNVDHKP SNTKVDKRVE SKYGPPCPPC PAPEFEGGPS VFLFPPKPKD TLMISRTPEV TCVVVDVSQE DPEVQFNWYV DGVEVHNAKT KPREEQFNST YRVVSVLTVL HQDWLNGKEY KCKVSNKGLP SSIEKTISKA KGQPREPQVY TLPPSQEEMT KNQVSLTCLV KGFYPSDIAV EWESNGQPEN NYKTTPPVLD SDGSFFLYSR LTVDKSRWQE GNVFSCSVLH EALHSHYTQK SLSLSLGGGG GSGGGGSEDC NELPPRRNTE ILTGSWSDQT YPEGTQAIYK CRPGYRSLGN VIMVCRKGEW VALNPLRKCQ KRPCGHPGDT PFGTGTLTGG NVFEYGVKAV YTCNEGYQLL GEINYRECDT DGWTNDIPIC EVVKCLPVTA PENGKIVSSA MEPDREYHFG QAVRFVCNSG YKEIGDEEMH CSDDGFWSKE KPKCVEISCK SPDVINGSPI SQKIIYKENE RFQYKCNMGY EYSERGDAVC TESGWRPLPS CEEKSCDNPY IPNGDYSPLR IKHRTGDEIT YQCRNGFYPA TRGNTAKCTS TGWIPAPRCT LK (Light chain) DVVMTQSPLS LPVTLGQPAS ISCKSSQSLL DSDGKTYLNW FQQRPGQSPR RLIYLVSKLD SGVPDRFSGS GSGTDFTLKI SRVEAEDVGV YYCWQGTHFP RTFGGGTKVE IKRTVAAPSV FIFPPSDEQL KSGTASVVCL LNNFYPREAK VQWKVDNALQ SGNSQESVTE QDSKDSTYSL SSTLTLSKAD YEKHKVYACE VTHQGLSSPV TKSFNRGEC (Disulfide bridge: H22-H96, H125-L219, H138-H194, H217-H'217, H220-H'220, H252-H312, H358-H416, H450-H495, H481-H509, H514-H558, H543-H570, H575-H621, H607-H634, H639-H680, H666-H691, H696-H738, H723-H749, H'22-H'96, H'138-H'194, H'215-L'219, H'252-H'312, H'358-H'416, H'450-H'495, H'481-H'509, H'514-H'558, H'543-H'570, H'575-H'621, H'607-H'634, H'639-H'680, H'666-H'691, H'696-H'738, H'723-H'749, L23-L93, L139-L199, L'23-L'93, L'139-L'199)

[Efficacy]
- Antineoplastic, Complement cascade inhibitor

[Targets]
- C3d

[Networks]
- Complement cascade (nt06513)

[Comment]
- Fusion protein

[Cross-references]
- CAS: 2839652-75-2
- PubChem: 507530389
